Relations of Homo sapiens CPAMD8 in Comparative Toxicogenomics Database, through Pathway Commons
Pathway Commons computed the links between genes from records about chemicals. Many just mean that two genes share a chemical or a treatment in the cited papers.

CPAMD8 has its expression controlled by NOG [PMID 27188386].
CPAMD8 has its state changed by CXCL8 [PMID 25435355, 28238931]; HSPA1A [PMID 25435355, 31730894].
CPAMD8 is affected by 2,2',4,4'-Tetrabromodiphenyl ether [PMID 19095052]; 2-palmitoylglycerol [PMID 37199045]; Aflatoxin B2 alpha [PMID 30157460]; N(alpha)-methyl-L-tryptophan [PMID 31054353]; acrylamide [PMID 32763439]; aflatoxin B1 [PMID 30157460]; arsenite(3-) [PMID 23974009]; benzo[a]pyrene [PMID 25435355, 27901495, 30157460]; benzo[e]pyrene [PMID 30157460]; bis(2-ethylhexyl) phthalate [PMID 31163220]; butanal [PMID 26079696]; cyclosporin A [PMID 27989131]; dioxygen [PMID 26516004]; dorsomorphin [PMID 27188386]; methapyrilene [PMID 30157460]; methylmercury chloride [PMID 28001369]; phenylmercury acetate [PMID 26272509, 27188386]; propanal [PMID 26079696]; sodium arsenite [PMID 29301061, 29361514, 32844245]; valproic acid [PMID 25979313].